Reaction: S-adenosyl-L-methionine:norbaeocystin N,N-dimethyltransferase
KEGG reaction R11934
Also called: S-adenosyl-L-methionine:4-hydroxytryptamine-4-phosphate N,N-dimethyltransferase

Equation
2 S-Adenosyl-L-methionine + Norbaeocystin <=> 2 S-Adenosyl-L-homocysteine + Psilocybin

Compounds
  S-Adenosyl-L-methionine (C00019, C15H22N6O5S)
  S-Adenosyl-L-homocysteine (C00021, C14H20N6O5S)
  Psilocybin (C07576, C12H17N2O4P)
  Norbaeocystin (C21778, C10H13N2O4P)

Substrate-product pairs
  Psilocybin / Norbaeocystin (RC03038)

Enzymes
  psilocybin synthase (EC 2.1.1.345)

Orthologs
  psilocybin synthase (PSIM, K22436)

Cross-references
  RHEA: 55571
